Organism: Streptococcus mutans serotype c (strain ATCC 700610 / UA159)

Sub-pathway: L-histidine from 5-phospho-alpha-D-ribose 1-diphosphate
Step 1 of 9: ATP phosphoribosyltransferase, gene hisG (SMU_1271), UniProt Q8DTQ6, EC 2.4.2.17
  1-(5-phospho-beta-D-ribosyl)-ATP + diphosphate = 5-phospho-alpha-D-ribose 1-diphosphate + ATP [RHEA:18473]
  Location: Cytoplasm
  Evidence for the pathway: by sequence model
Step 1 of 9: ATP phosphoribosyltransferase regulatory subunit, gene hisZ (SMU_1272), UniProt Q8DTQ5
  Location: Cytoplasm
  Function: Required for the first step of histidine biosynthesis. May allow the feedback regulation of ATP phosphoribosyltransferase activity by histidine.
  Evidence for the pathway: by sequence model
Step 3 of 9: Phosphoribosyl-AMP cyclohydrolase, gene hisI (SMU_1263), UniProt Q8DTR4, EC 3.5.4.19
  1-(5-phospho-beta-D-ribosyl)-5'-AMP + H2O = 1-(5-phospho-beta-D-ribosyl)-5-[(5-phospho-beta-D-ribosylamino)methylideneamino]imidazole-4-carboxamide [RHEA:20049]
  Cofactors: Mg(2+), Zn(2+)
  Location: Cytoplasm
  Evidence for the pathway: by sequence model
Step 4 of 9: 1-(5-phosphoribosyl)-5-[(5-phosphoribosylamino)methylideneamino] imidazole-4-carboxamide isomerase, gene hisA (SMU_1265), UniProt Q8DTR2, EC 5.3.1.16
  1-(5-phospho-beta-D-ribosyl)-5-[(5-phospho-beta-D-ribosylamino)methylideneamino]imidazole-4-carboxamide = 5-[(5-phospho-1-deoxy-D-ribulos-1-ylimino)methylamino]-1-(5-phospho-beta-D-ribosyl)imidazole-4-carboxamide [RHEA:15469]
  Location: Cytoplasm
  Evidence for the pathway: by sequence model
Step 5 of 9: Imidazole glycerol phosphate synthase subunit HisF, gene hisF (SMU_1264), UniProt Q8DTR3, EC 4.3.2.10
  5-[(5-phospho-1-deoxy-D-ribulos-1-ylimino)methylamino]-1-(5-phospho-beta-D-ribosyl)imidazole-4-carboxamide + L-glutamine = D-erythro-1-(imidazol-4-yl)glycerol 3-phosphate + 5-amino-1-(5-phospho-beta-D-ribosyl)imidazole-4-carboxamide + L-glutamate + H(+) [RHEA:24793]
  Location: Cytoplasm
  Function: IGPS catalyzes the conversion of PRFAR and glutamine to IGP, AICAR and glutamate. The HisF subunit catalyzes the cyclization activity that produces IGP and AICAR from PRFAR using the ammonia provided by the HisH subunit.
  Evidence for the pathway: by sequence model
Step 5 of 9: Imidazole glycerol phosphate synthase subunit HisH, gene hisH (SMU_1266), UniProt Q8DTR1, EC 4.3.2.10, 3.5.1.2
  5-[(5-phospho-1-deoxy-D-ribulos-1-ylimino)methylamino]-1-(5-phospho-beta-D-ribosyl)imidazole-4-carboxamide + L-glutamine = D-erythro-1-(imidazol-4-yl)glycerol 3-phosphate + 5-amino-1-(5-phospho-beta-D-ribosyl)imidazole-4-carboxamide + L-glutamate + H(+) [RHEA:24793]
  L-glutamine + H2O = L-glutamate + NH4(+) [RHEA:15889]
  Location: Cytoplasm
  Evidence for the pathway: by sequence model
Step 6 of 9: Imidazoleglycerol-phosphate dehydratase, gene hisB (SMU_1268), UniProt Q8DTQ9, EC 4.2.1.19
  D-erythro-1-(imidazol-4-yl)glycerol 3-phosphate = 3-(imidazol-4-yl)-2-oxopropyl phosphate + H2O [RHEA:11040]
  Location: Cytoplasm
  Evidence for the pathway: by sequence model
Step 7 of 9: Histidinol-phosphate aminotransferase, gene hisC (SMU_1273), UniProt Q8DTQ4, EC 2.6.1.9
  L-histidinol phosphate + 2-oxoglutarate = 3-(imidazol-4-yl)-2-oxopropyl phosphate + L-glutamate [RHEA:23744]
  Cofactors: pyridoxal 5'-phosphate
  Evidence for the pathway: by sequence model
Step 9 of 9: Histidinol dehydrogenase, gene hisD (SMU_1270), UniProt Q8DTQ7, EC 1.1.1.23
  L-histidinol + 2 NAD(+) + H2O = L-histidine + 2 NADH + 3 H(+) [RHEA:20641]
  Cofactors: Zn(2+)
  Evidence for the pathway: by sequence model

Pathway: L-histidine biosynthesis (amino-acid biosynthesis) in Streptococcus mutans serotype c (strain ATCC 700610 / UA159).
